Receptor: Igfbp2
Organism: Mus musculus
Protein name: Insulin-like growth factor-binding protein 2

Ligands in cell-cell communication lists:
- Igf1 (Insulin-like growth factor 1): listed by Yuzwa 2016